JAK/STAT Molecular Pathway in Vascular Remodeling Associated with Pulmonary Hypertension
The Role of JAK/STAT Molecular Pathway in Vascular Remodeling Associated with Pulmonary Hypertension. Inés Roger, et al. Int J Mol Sci. 2021 May;22(9):4980. PMC8124199, F3

Endothelial-to-mesenchymal transition (EnMT). EnMT in PH is thought to be an important process contributing to vascular remodeling. Activated by hypoxia, inflammation, and TGF-β/BMP pathway signaling, pulmonary endothelial cells (HPAECs) undergo a cellular transition to a mesenchymal phenotype, in which they lose endothelial markers and gain mesenchymal markers. Abbreviations: COL I: collagen type 1; EnMT: transition from endothelial phenotype to a mesenchymal/myofibroblast phenotype; FNT: fibronectin; MMP9: matrix metallopeptidase 9; Vim: vimentin; α-SMA: alpha smooth muscle actin. Created with BioRender.

Automatic matches of the figure's words to Homo sapiens gene names (unchecked): VIM, MMP9, CDH5
Automatic matches of the figure's words to Mus musculus gene names (unchecked): Vim, Mmp9, Cdh5
